MNXR153954: Uptake of 3-hydroxy pravastatin by hepatocytes

Reaction: hydrogencarbonate (MNXM1094693) [side 1] + 3'-S-hydroxy-pravastatin (MNXM744432) [side 2] = hydrogencarbonate (MNXM1094693) [side 2] + 3'-S-hydroxy-pravastatin (MNXM744432) [side 1]
Mass and charge balanced. Transport between compartments.
Compounds:
- hydrogencarbonate (MNXM1094693; chebi:17544), CHO3, charge -1, SMILES [H]OC(=O)[O-]
- 3'-S-hydroxy-pravastatin (MNXM744432; biggM:3hpvs), C23H35NaO8, charge 0, SMILES CC(O)C(C)C(=O)OC1CC(O)C=C2C=CC(C)C(CCC(O)CC(O)CC(=O)O[Na])C21

The same reaction in each source database:
- BiGG 3HPVSthc (Uptake of 3-hydroxy pravastatin by hepatocytes): Bicarbonate [extracellular] + 3'-S-hydroxy-pravastatin [cytosol] = Bicarbonate [cytosol] + 3'-S-hydroxy-pravastatin [extracellular]
